Pathway figure: An integrated model of the TLR signaling pathway modulated by the multifurcating motif of poeModules M14-M18
Paper: POEM: Identifying Joint Additive Effects on Regulatory Circuits. Maya Botzman, et al. Front Genet. 2016;7:48. PMC4835676, F5
Text mining of the figure suggests these Homo sapiens genes: IFNA2, IFNB1, PAM, TIRAP, MYD88, TRAF6, JAK1, TAB2, TAB3, TRAF3, TBK1, NFKB1, REL, STAT2, STAT1, IRF8, IRF7, IRF3, TNF, NFKBIZ, DAXX, ISG20, VCAN, DHRS3, SPRED1, PFKFB3, CARHSP1, BAZ2A, ETV3, EHD1, CRKL, RUSC2, RIPK2, SLC6A4, OAS2, SP100, TMCC3, TGIF1, SLAMF7
Text mining of the figure suggests these Mus musculus genes: Ifna2, Ifnb1, Pam, Tir2, Tirap, Tir3, Myd88, Traf6, Jak1, Tab2, Tab3, Traf3, Tbk1, Nfkb1, Rel, Stat2, Stat1, Irf8, Irf7, Irf3, Tnf, Nfkbiz, Daxx, Isg20, Vcan, Dhrs3, Spred1, Pfkfb3, Carhsp1, Baz2a, Etv3, Ehd1, Crkl, Rusc2, Ripk2, Slc6a4, Oas1a, Oas2, Sp100, Tmcc3, Tgif1, Slamf7

Caption: An integrated model of the TLR signaling pathway modulated by the multifurcating motif of poeModules M14-M18. Shown is the TLR/RLR signaling pathways in response to the poly I:C, PAM and LPS pathogenic-like ligands. Transcriptional regulation is shown as dashed lines. Each associated trait in poeModules M14-M18 is accompanied with the gene name, the relevant stimulus (*poly IC;†PAM), and a rectangle that is color coded with its primary (left) and secondary (right) underlying eQTLs. The plot suggests the existence of a single general (secondary) eQTL that acts pleiotropically on the TLR signaling network while cooperating with several specific (primary) eQTLs to control the expression of particular genes within this network.
